Caffeine metabolism
Source: KEGG, through Pathway Commons. Organism: Homo sapiens.
Genes (5): CYP1A2, CYP3A43, NAT1, NAT2, XDH
Small molecules (12): 1,7-dimethyluric acid; 1,7-dimethylxanthine; 1-methyl-7H-xanthine; 1-methyluric acid; 3,7-dimethyluric acid; 5-acetamido-6-formamido-3-methyluracil; 7-Methyluric acid; 7-methylxanthine; caffeine; formaldehyde; hydrogen peroxide; theobromine
The pairs below are inferred automatically from reactions and complexes. Any citations are for those, not for the pair itself.

Network:
CYP1A2 catalyses a step that precedes the step catalysed by CYP3A43; NAT1 [PMID 11505221, 16167840, 17279779, 17909072, 20192249, 29596660]; NAT2 [PMID 1302044, 12222688, 12618593, 16167840, 17279779, 17909072 and 6 more]; XDH [PMID 19215233].
CYP3A43 catalyses a step that precedes the step catalysed by CYP1A2, NAT1, NAT2, XDH.
Each of NAT1, NAT2 catalyses a step that precedes the step catalysed by CYP1A2, CYP3A43, XDH.
XDH catalyses a step that precedes the step catalysed by CYP1A2, CYP3A43, NAT1, NAT2.
Each of hydrogen peroxide, 1,7-dimethyluric acid is consumed under control of CYP1A2, XDH.
formaldehyde is consumed under control of CYP1A2.
1,7-dimethylxanthine is consumed under control of CYP1A2 [PMID 1302044, 15980104, 19215233]; CYP3A43, NAT1, XDH; NAT2 [PMID 19215233].
caffeine is consumed under control of CYP1A2 [PMID 1302044, 8553685, 11145498, 11376689, 11907490, 12433797 and 12 more].
Each of theobromine, 7-methylxanthine is consumed under control of XDH.
5-acetamido-6-formamido-3-methyluracil is consumed under control of NAT1, NAT2.
1-methyl-7H-xanthine is consumed under control of CYP1A2, CYP3A43; XDH [PMID 19215233].
Each of hydrogen peroxide, 5-acetamido-6-formamido-3-methyluracil, 1,7-dimethyluric acid is used to produce 1,7-dimethylxanthine.
formaldehyde is used to produce caffeine.
1,7-dimethylxanthine is used to produce 1,7-dimethyluric acid, 1-methyl-7H-xanthine, caffeine, hydrogen peroxide; 5-acetamido-6-formamido-3-methyluracil [PMID 8068562, 8353847, 23517104].
caffeine is used to produce 1,7-dimethylxanthine, formaldehyde [PMID 8553685].
theobromine is used to produce 3,7-dimethyluric acid, hydrogen peroxide.
7-methylxanthine is used to produce 7-Methyluric acid, hydrogen peroxide.
1-methyl-7H-xanthine is used to produce 1,7-dimethylxanthine, 1-methyluric acid, hydrogen peroxide.
CYP1A2 controls production of hydrogen peroxide [PMID 25061110]; formaldehyde [PMID 8553685]; 1,7-dimethylxanthine [PMID 1302044, 8553685, 19215233, 31132250]; 1,7-dimethyluric acid, caffeine; 1-methyl-7H-xanthine [PMID 19215233].
CYP3A43 controls production of 1,7-dimethylxanthine, 1-methyl-7H-xanthine.
NAT1 controls production of 1,7-dimethylxanthine, 5-acetamido-6-formamido-3-methyluracil.
NAT2 controls production of 1,7-dimethylxanthine; 5-acetamido-6-formamido-3-methyluracil [PMID 19215233].
XDH controls production of hydrogen peroxide [PMID 6094556, 8670112, 12637268, 17301077, 18538891, 18538892 and 1 more]; 1,7-dimethyluric acid, 1,7-dimethylxanthine, 3,7-dimethyluric acid, 7-Methyluric acid; 1-methyluric acid [PMID 19215233].
hydrogen peroxide reacts with 1,7-dimethyluric acid.
formaldehyde reacts with 1,7-dimethylxanthine.